Pyridoxal 5'-phosphate salvage in Vibrio campbellii (strain ATCC BAA-1116)

Class: Cofactor metabolism

Sub-pathway: pyridoxal 5'-phosphate from pyridoxal
Step 1 of 1: Pyridoxal kinase PdxY, gene pdxY (VIBHAR_04836), UniProt A7N5Q6, EC 2.7.1.35
  pyridoxal + ATP = pyridoxal 5'-phosphate + ADP + H(+) [RHEA:10224]
  Cofactors: Mg(2+)
  Evidence for the pathway: by sequence model

Sub-pathway: pyridoxal 5'-phosphate from pyridoxamine 5'-phosphate
Step 1 of 1: Pyridoxine/pyridoxamine 5'-phosphate oxidase, gene pdxH (VIBHAR_07092), UniProt A7N7P0, EC 1.4.3.5
  pyridoxamine 5'-phosphate + O2 + H2O = pyridoxal 5'-phosphate + H2O2 + NH4(+) [RHEA:15817]
  pyridoxine 5'-phosphate + O2 = pyridoxal 5'-phosphate + H2O2 [RHEA:15149]
  Cofactors: FMN
  Evidence for the pathway: by sequence model

Sub-pathway: pyridoxal 5'-phosphate from pyridoxine 5'-phosphate
Step 1 of 1: Pyridoxine/pyridoxamine 5'-phosphate oxidase, gene pdxH (VIBHAR_07092), UniProt A7N7P0, EC 1.4.3.5
  pyridoxamine 5'-phosphate + O2 + H2O = pyridoxal 5'-phosphate + H2O2 + NH4(+) [RHEA:15817]
  pyridoxine 5'-phosphate + O2 = pyridoxal 5'-phosphate + H2O2 [RHEA:15149]
  Cofactors: FMN
  Evidence for the pathway: by sequence model
